Reaction: Bromocyclohexane (MNXM167344) + H2O (WATER) = H(+) (MNXM1) + cyclohexanol (MNXM3002) + bromide (MNXM740736)
Mass and charge balanced.

The same reaction in each source database:
- SABIO-RK: H2O + Bromocyclohexane = Br- + Cyclohexanol

Names: haloalkane dehalogenase
EC numbers: 3.8.1.5 (haloalkane dehalogenase)
Source identifiers: SABIO-RK 6852
MetaNetX MNXR132996
